FBXW7 (F-box and WD repeat domain containing 7)
Homo sapiens, PhosphoSitePlus regulatory sites

Protein type: Motility/polarity/chemotaxis; Nucleolus; UBIQUITIN LIGASE; Ubiquitin conjugating system; Ubiquitin ligase
UniProt: Q969H0

Modified sites with a known effect (10):
- S10 phosphorylation: QELLSVGsKRRRTGG | function: intracellular localization | PMID 20815813
- S18 phosphorylation: KRRRTGGsLRGNPSS | function: molecular association, regulation; ubiquitination; protein conformation | protein binding: CCNE1 (disrupted) | note: it is inactive towards its substrate cyclin E, negatively regulates cyclin E binding by interfering with Fbw7a dimerization | PMID 28850619
- S25 phosphorylation: SLRGNPSsSQVDEEQ | function: protein degradation | process: cytoskeletal reorganization | note: Phosphorylation prevents ubiquitin-dependent degradation of cyclin E and subsequent centriole duplication. | PMID 22399798
- S26 phosphorylation: LRGNPSSsQVDEEQM | function: intracellular localization | note: recruitment to DNA damage sites | PMID 26774286
- S176 phosphorylation: KRKLDHGsEVRSFSL | function: protein degradation; molecular association, regulation | process: cytoskeletal reorganization | protein binding: Myc (induced) | note: Phosphorylation prevents ubiquitin-dependent degradation of cyclin E and subsequent centriole duplication. | PMID 22399798; 34992218
- T205 phosphorylation: GLVPCSAtPTTFGDL | function: protein degradation; molecular association, regulation; ubiquitination | process: carcinogenesis, induced; cell growth, induced; apoptosis, inhibited; transcription, induced | protein binding: PIN1 (induced) | PMID 22608923; 25753158; 31152129; 33271455
- S227 phosphorylation: QQRRRITsVQPPTGL | function: protein degradation; protein stabilization; ubiquitination | process: apoptosis, induced; transcription, altered | PMID 21620836
- S349 phosphorylation: IKPGFIHsPWKSAYI | function: protein degradation | process: cytoskeletal reorganization | note: Phosphorylation prevents ubiquitin-dependent degradation of cyclin E and subsequent centriole duplication. | PMID 22399798
- K404 ubiquitylation: GSDDNTLkVWSAVTG | function: protein degradation; molecular association, regulation | protein binding: TRIP12 (induced) | PMID 33824312
- K412 ubiquitylation: VWSAVTGkCLRTLVG | domain WD40 | function: protein degradation; molecular association, regulation | protein binding: TRIP12 (induced) | PMID 31186535; 33824312
